Organism: Stutzerimonas stutzeri (strain A1501) (Pseudomonas stutzeri)

Sub-pathway: (S)-tetrahydrodipicolinate from L-aspartate
Step 1 of 4: Aspartate kinase Ask_LysC, gene lysC (PST_1370), UniProt A4VJB4, EC 2.7.2.4
  L-aspartate + ATP = 4-phospho-L-aspartate + ADP [RHEA:23776] PMID:21725014
  Regulation: Allosterically and strongly feedback inhibited by tryptophan. Addition of lysine alone slightly enhances activity. The simultaneous addition of lysine and tryptophan leads to very strong feedback inhibition of the enzyme. The feedback control by tryptophan is reduced in the presence of the compatible solutes hydroxyectoine or ectoine.
  Location: Cytoplasm
  Function: Involved in the biosynthesis of L-aspartate-beta-semialdehyde which is a central intermediate in the biosynthesis of different amino acids (L-lysine, L-methionine, L-threonine). Catalyzes the phosphorylation of the beta-carboxyl group of L-aspartate to yield 4-phospho-L-aspartate.
Step 3 of 4: 4-hydroxy-tetrahydrodipicolinate synthase, gene dapA (PST_2790), UniProt A4VN86, EC 4.3.3.7
  L-aspartate 4-semialdehyde + pyruvate = (2S,4S)-4-hydroxy-2,3,4,5-tetrahydrodipicolinate + H2O + H(+) [RHEA:34171]
  Location: Cytoplasm
  Function: Catalyzes the condensation of (S)-aspartate-beta-semialdehyde [(S)-ASA] and pyruvate to 4-hydroxy-tetrahydrodipicolinate (HTPA).
  Evidence for the pathway: by sequence model
Step 4 of 4: 4-hydroxy-tetrahydrodipicolinate reductase, gene dapB (PST_3325), UniProt A4VPQ3, EC 1.17.1.8
  (S)-2,3,4,5-tetrahydrodipicolinate + NAD(+) + H2O = (2S,4S)-4-hydroxy-2,3,4,5-tetrahydrodipicolinate + NADH + H(+) [RHEA:35323]
  (S)-2,3,4,5-tetrahydrodipicolinate + NADP(+) + H2O = (2S,4S)-4-hydroxy-2,3,4,5-tetrahydrodipicolinate + NADPH + H(+) [RHEA:35331]
  Location: Cytoplasm
  Evidence for the pathway: by sequence model

Sub-pathway: LL-2,6-diaminopimelate from (S)-tetrahydrodipicolinate (succinylase route)
Step 3 of 3: Succinyl-diaminopimelate desuccinylase, gene dapE (PST_2690), UniProt A4VMY9, EC 3.5.1.18
  N-succinyl-(2S,6S)-2,6-diaminopimelate + H2O = (2S,6S)-2,6-diaminopimelate + succinate [RHEA:22608]
  Cofactors: Zn(2+), Co(2+)
  Function: Catalyzes the hydrolysis of N-succinyl-L,L-diaminopimelic acid (SDAP), forming succinate and LL-2,6-diaminopimelate (DAP), an intermediate involved in the bacterial biosynthesis of lysine and meso-diaminopimelic acid, an essential component of bacterial cell walls.
  Evidence for the pathway: by sequence model

Sub-pathway: DL-2,6-diaminopimelate from LL-2,6-diaminopimelate
Step 1 of 1: Diaminopimelate epimerase, gene dapF (PST_0510), UniProt A4VGW5, EC 5.1.1.7
  (2S,6S)-2,6-diaminopimelate = meso-2,6-diaminopimelate [RHEA:15393]
  Location: Cytoplasm
  Evidence for the pathway: by sequence model

Pathway: L-lysine biosynthesis via DAP pathway (amino-acid biosynthesis) in Stutzerimonas stutzeri (strain A1501) (Pseudomonas stutzeri).
